# Al-Awadi/Raas-Rothschild syndrome
KEGG disease H00847
Also called: Ulna and fibula, absence of, with sever limb deficiency
Category: Congenital malformation

Al-Awadi/Raas-Rothschild syndrome (AARRS) is a limb malformation disorder that has overlapping phenotype with Fuhrmann syndrome, but more-severe limb truncation is observed. This is due to complete loss of WNT7A function in AARRS whereas impairment is partial in Fuhrmann syndrome.

## Genes
* WNT7A (Wnt family member 7A)

## Pathways
* Wnt signaling pathway (hsa04310)

## Networks
* WNT signaling (nt06505)

## Classification
* Human diseases in ICD-11 classification > 20 Developmental anomalies > Multiple developmental anomalies or syndromes > LD26  Syndromes with limb anomalies as a major feature
* Pathway-based classification of diseases > Signal transduction > nt06505  WNT signaling

## Cross-references
* ICD-11: LD26.Y
* MeSH: C535612
* OMIM: 276820

## References
* Camera G et al. Limb/pelvis-hypoplasia/aplasia syndrome (Al-Awadi/Raas-Rothschild syndrome): report of two Italian sibs and further confirmation of autosomal recessive inheritance. J Med Genet 30:65-9 (1993) PMID:8423611
* Woods CG et al. Mutations in WNT7A cause a range of limb malformations, including Fuhrmann syndrome and Al-Awadi/Raas-Rothschild/Schinzel phocomelia syndrome. Am J Hum Genet 79:402-8 (2006) doi:10.1086/506332
* Garavelli L et al. Al-Awadi-Raas-Rothschild (limb/pelvis/uterus-hypoplasia/aplasia) syndrome and WNT7A mutations: genetic homogeneity and nosological delineation. Am J Med Genet A 155A:332-6 (2011) doi:10.1002/ajmg.a.33793
